Pathway figure: Subverting ER-Stress towards Apoptosis by Nelfinavir and Curcumin Coexposure Augments Docetaxel Efficacy in Castration Resistant Prostate Cancer Cells
Paper: Subverting ER-Stress towards Apoptosis by Nelfinavir and Curcumin Coexposure Augments Docetaxel Efficacy in Castration Resistant Prostate Cancer Cells. Aditi Mathur, et al. PLoS One. 2014;9(8):e103109. PMC4133210, F1
Automatic matches of the figure's words to Homo sapiens gene names (unchecked): ATF6, XBP1, EIF2A, ATF4, TRIB3

Caption: (A). Under normal homeostatic conditions, the ATF6, IRE1 and PERK proteins are bound to BiP/Grp78 at the ER membrane. An unfolded protein response (UPR) releases these ER-stress transducers from BiP. Released ATF6 translocates to the nucleus to augment XBP-1 gene expression. Parallel activation of IRE1 enables splicing of XBP-1 mRNA, which encodes a transcription factor that stimulates several stress inducible genes. Released PERK activates eIF2α, which then inhibits translation of cap-dependent proteins to further protect cells from UPR progression. Thus, cross-talks between these ER-stress transducers act via parallel pathways to facilitate cell survival and restore cellular homeostasis following a mild and transient ER-stress. However, under prolonged or severe ER-stress, the cap-independent translation of ATF4 continues. Nuclear ATF4 levels deregulate cellular homeostasis by enhancing the expression of ER-stress death sensors, CHOP and TRIB3. (B). TRIB3 acts as the ‘molecular switch’ that dictates cell survival or cell death decisions following ER-stress. Low levels of TRIB3 functions via a negative feedback-loop to suppress ATF4 and CHOP expression, thus enabling cell survival (left panel). However, high levels of TRIB3 down-regulates the AKT survival pathway, but does not suppress ATF4 and CHOP which continues to produce uncontrolled levels of TRIB3. This imbalance subverts the UPR and ER-stress responses from a survival mode towards apoptosis (right panel).
